Iodohippurate sodium I-131 Drug Metabolism (SMP0130590)

Organism: Homo sapiens
Category: Metabolic

Summary
Iodohippurate sodium I-131 is a drug that is not metabolized by the human body as determined by current research and biotransformer analysis. Iodohippurate sodium I-131 passes through the liver and is then excreted from the body mainly through the kidney.

Proteins
Solute carrier organic anion transporter family member 1B1 (SLCO1B1, Q9Y6L6)

Compounds and other labels in the diagram
Liver; Sodium

References
PMID 29126136, PMID 10358072, PMID 10601278, PMID 10644574